Type: protein
Organism: Homo sapiens

Targets:
[this protein] is a component of LAMTOR (complex). PMID 20381137
[this protein] increases the expression of LIN28B by transcriptional regulation (indirect). PMID 23494474
[this protein] increases the expression of S100A4 by transcriptional regulation (indirect). PMID 22740693

Regulator: LAMTOR5
Identifier: O43504
Protein name: Ragulator complex protein LAMTOR5